Enzyme: F9
Organism: Homo sapiens
Modification: cleavage
Protein name: Coagulation factor IX

Substrates and sites (the sources may list a subunit or partner of the modifying enzyme):
- F7: Arg212 [SIGNOR; PMID 12524220]